tert-butyl-bicyclophosphate
Homo sapiens, Comparative Toxicogenomics Database, MeSH C018670

Effects on cell and tissue processes:
- tert-butyl-bicyclophosphate results in decreased gamma-aminobutyric acid signaling pathway, in Brain, Subcellular Fractions (PMID 2993847)
